RHEA:50716: dimethylsulfone monooxygenase

Enzyme classification: EC 1.14.14.35, dimethylsulfone monooxygenase
Equation: dimethyl sulfone + FMNH2 + O2 = methanesulfinate + FMN + formaldehyde + H2O + 2 H(+)
Participants:
- dimethyl sulfone [sulfonyldimethane]: CHEBI:9349; formula C2H6O2S, charge 0; SMILES CS(C)(=O)=O
- FMNH2 [FMNH2(2−)]: CHEBI:57618; formula C17H21N4O9P, charge -2; SMILES Cc1cc2c(cc1C)N(C[C@H](O)[C@H](O)[C@H](O)COP(=O)([O-])[O-])c1[nH]c(=O)[nH]c(=O)c1N2
- O2 [dioxygen]: CHEBI:15379; formula O2, charge 0; SMILES O=O
- methanesulfinate: CHEBI:133603; formula CH3O2S, charge -1; SMILES CS(=O)[O-]
- FMN [FMN(3−)]: CHEBI:58210; formula C17H18N4O9P, charge -3; SMILES Cc1cc2nc3c(=O)[n-]c(=O)nc-3n(C[C@H](O)[C@H](O)[C@H](O)COP(=O)([O-])[O-])c2cc1C
- formaldehyde: CHEBI:16842; formula CH2O, charge 0; SMILES C=O
- H2O [water]: CHEBI:15377; formula H2O, charge 0; SMILES O
- 2 x H(+) [hydron]: CHEBI:15378; formula H, charge 1; SMILES [H+]
Reaction SMILES (left to right): CS(C)(=O)=O.CC1=C(C)C=C2C(=C1)NC1=C(NC(=O)NC1=O)N2C[C@H](O)[C@H](O)[C@H](O)COP(=O)([O-])[O-].O=O>>CS(=O)[O-].CC1=C(C)C=C2C(=C1)/N=C1/C(=O)[N-]C(=O)N=C1N2C[C@H](O)[C@H](O)[C@H](O)COP(=O)([O-])[O-].[H]C([H])=O.[H]O[H].[H+].[H+]
Status: approved, chemically balanced.
Cross-references: MetaCyc RXN-14709; KEGG R11457

Enzymes curated in Swiss-Prot (2 proteins, 2 organisms):
- Pseudomonas fluorescens (strain Pf0-1): sfnG, FMNH(2)-dependent dimethylsulfone monooxygenase (Q3KC85; experimental; PMID:27392454)
- Pseudomonas putida (Arthrobacter siderocapsulatus): sfnG, FMNH(2)-dependent dimethylsulfone monooxygenase (Q65YW9; experimental; PMID:15661012)

Literature: PMID:15661012, PMID:27392454
